Type: synthetic organic

Targets:
1. mechanistic target of rapamycin kinase [MTOR] (inhibitor, inhibition; pIC50 5.2; human; PMID 27082499)
2. phosphatidylinositol-4,5-bisphosphate 3-kinase catalytic subunit delta [PIK3CD] (inhibitor, inhibition; pIC50 6.1; human; PMID 27082499)
3. phosphatidylinositol-4,5-bisphosphate 3-kinase catalytic subunit gamma [PIK3CG] (inhibitor, inhibition; pIC50 6.1; human; PMID 27082499)
4. serine/threonine kinase 16 [STK16] (inhibitor, inhibition, selective; pIC50 6.5; human; PMID 27082499)

Ligand: STK16-IN-1